Pathway figure: Phytotherapeuthics Affecting the IL-1/IL-17/G-CSF Axis: A Complementary Treatment Option for Hidradenitis Suppurativa?
Paper: Phytotherapeuthics Affecting the IL-1/IL-17/G-CSF Axis: A Complementary Treatment Option for Hidradenitis Suppurativa?. Katrin Witte, et al. Int J Mol Sci. 2022 Aug;23(16):9057. PMC9408811, F4
Possible Homo sapiens genes, matched automatically to the figure's text: IL1R1, MYD88, IK, TRAF6, IL17RC
Possible Mus musculus genes, matched automatically to the figure's text: Myd88, Ik, Il17ra, Act1, Traf6

Caption: Schematic overview of the molecular targets of EGCG, withaferin A, and cyanidin within the G-CSF pathway. After binding to and signaling through their specific heterodimeric receptors, the G-CSF-inducers IL-1β and IL-17A provoke NF-κB activation and the subsequent upregulation of G-CSF expression in epithelial cells.
